Regulator: PML (PML nuclear body scaffold)
Organism: Homo sapiens
Source: CollecTRI2
Regulator class: transcription cofactor
Content: signed links from curated resources and from text mining of abstracts (ExTRI2); counts in brackets are statements of an increase or a decrease

Activated targets (85):
- ABCG2 (ATP binding cassette subfamily G member 2 (JR blood group)): ExTRI2; PMID 11345586
- ALDH3A1 (aldehyde dehydrogenase 3 family member A1): ExTRI2; PMID 26118777
- ARNT (aryl hydrocarbon receptor nuclear translocator): ExTRI2; PMID 12354770
- BAX (BCL2 associated X, apoptosis regulator): ExTRI2, TRRUST (5 up, 3 down); PMID 16007146, 16215989, 24325094, 23532460, 11025664, 18591875, 9806544
- BCL2L11 (BCL2 like 11): ExTRI2 (2 up, 0 down); PMID 16680151, 23492774
- BMAL1 (basic helix-loop-helix ARNT like 1): ExTRI2; PMID 22274616
- CASP1 (caspase 1): ExTRI2; PMID 9806545
- CASP3 (caspase 3): ExTRI2, TRRUST (4 up, 1 down); PMID 16253165, 28685056, 9806545, 16216409
- CCL8 (C-C motif chemokine ligand 8): ExTRI2; PMID 27468695
- CDKN1A (cyclin dependent kinase inhibitor 1A): ExTRI2, TRRUST (14 up, 2 down); PMID 10356361, 16007146, 18056407, 16215989, 9488655, 20832753, 23431171, 21042751 and 8 more
- CDKN1B (cyclin dependent kinase inhibitor 1B): ExTRI2; PMID 16680151
- CEBPE (CCAAT enhancer binding protein epsilon): ExTRI2; PMID 10330422
- CHEK1 (checkpoint kinase 1): ExTRI2; PMID 21998700
- CHEK2 (checkpoint kinase 2): ExTRI2 (3 up, 2 down); PMID 16835227, 16891316, 19177012
- CIITA (class II major histocompatibility complex transactivator): ExTRI2; PMID 23007646
- CLOCK (clock circadian regulator): ExTRI2; PMID 22274616
- CRY1 (cryptochrome circadian regulator 1): ExTRI2; PMID 22274616
- CTNNB1 (catenin beta 1): ExTRI2; PMID 21811629
- DCTN6 (dynactin subunit 6): ExTRI2 (2 up, 1 down); PMID 16680151, 31506431, 23492774
- DDIT4 (DNA damage inducible transcript 4): ExTRI2 (2 up, 0 down); PMID 28332630
- DEFB4A (defensin beta 4A): ExTRI2; PMID 15286431
- DHX58 (DExH-box helicase 58): ExTRI2; PMID 28560754
- EP300 (EP300 lysine acetyltransferase): TRRUST; PMID 18809579
- FANCA (FA complementation group A): ExTRI2; PMID 34360546
- FANCD2 (FA complementation group D2): ExTRI2; PMID 34360546
- FANCG (FA complementation group G): ExTRI2; PMID 34360546
- FBXW7 (F-box and WD repeat domain containing 7): ExTRI2 (3 up, 0 down); PMID 34046815
- FLT3 (fms related receptor tyrosine kinase 3): TRRUST; PMID 17124055
- FN1 (fibronectin 1): ExTRI2; PMID 24762191
- GADD45A (growth arrest and DNA damage inducible alpha): ExTRI2; PMID 16007146
- GRIA1 (glutamate ionotropic receptor AMPA type subunit 1): ExTRI2; PMID 23749147
- GRIP1 (glutamate receptor interacting protein 1): ExTRI2, TRRUST (5 up, 0 down); PMID 23542129
- HIPK2 (homeodomain interacting protein kinase 2): ExTRI2, TRRUST (2 up, 0 down); PMID 18809579, 23722549
- HLA-G (major histocompatibility complex, class I, G): ExTRI2; PMID 12243342
- IBSP (integrin binding sialoprotein): ExTRI2; PMID 24101171
- IGKV1-27 (immunoglobulin kappa variable 1-27): ExTRI2; PMID 16307818
- IL1A (interleukin 1 alpha): ExTRI2; PMID 27468695
- IL1B (interleukin 1 beta): ExTRI2 (2 up, 0 down); PMID 27468695, 23430110
- IL1RN (interleukin 1 receptor antagonist): ExTRI2; PMID 27468695
- IL6 (interleukin 6): ExTRI2; PMID 22906876, 37108469
- ISG20 (interferon stimulated exonuclease gene 20): ExTRI2; PMID 11345586
- JUN (Jun proto-oncogene, AP-1 transcription factor subunit): ExTRI2 (3 up, 0 down); PMID 15626733, 19106612
- LYZ (lysozyme): ExTRI2; PMID 14976184
- MAFA (MAF bZIP transcription factor A): ExTRI2; PMID 16154098
- MEF2A (myocyte enhancer factor 2A): ExTRI2; PMID 18463162
- MEG3 (maternally expressed 3): ExTRI2; PMID 33372415
- MEST (mesoderm specific transcript): ExTRI2; PMID 21911359
- MMP10 (matrix metallopeptidase 10): ExTRI2 (2 up, 0 down); PMID 18463162
- NEUROD1 (neuronal differentiation 1): ExTRI2; PMID 16154098
- NFATC1 (nuclear factor of activated T cells 1): ExTRI2; PMID 26795951
- NFATC2 (nuclear factor of activated T cells 2): ExTRI2; PMID 26795951
- NFATC3 (nuclear factor of activated T cells 3): ExTRI2; PMID 26795951
- NFATC4 (nuclear factor of activated T cells 4): ExTRI2; PMID 26795951
- NOS2 (nitric oxide synthase 2): ExTRI2; PMID 23471078
- NPAS2 (neuronal PAS domain protein 2): ExTRI2; PMID 22274616
- NR3C1 (nuclear receptor subfamily 3 group C member 1): ExTRI2; PMID 12595526
- NT5E (5'-nucleotidase ecto): ExTRI2; PMID 28691927
- PARP1 (poly(ADP-ribose) polymerase 1): ExTRI2 (2 up, 0 down); PMID 16253165, 16216409
- PAX5 (paired box 5): ExTRI2 (2 up, 1 down); PMID 26703467, 21217775
- PER2 (period circadian regulator 2): ExTRI2; PMID 22274616
- PGR (progesterone receptor): ExTRI2 (2 up, 0 down); PMID 8881287, 8614415
- PLAGL1 (PLAG1 like zinc finger 1): ExTRI2; PMID 20097304
- PLAUR (plasminogen activator, urokinase receptor): ExTRI2; PMID 28691927
- PML (PML nuclear body scaffold): TRRUST; PMID 15529177
- PPARGC1A (PPARG coactivator 1 alpha): ExTRI2; PMID 30244973
- PRKCB (protein kinase C beta): ExTRI2 (2 up, 0 down); PMID 30082750
- RB1 (RB transcriptional corepressor 1): ExTRI2; PMID 28197915
- S100A9 (S100 calcium binding protein A9): ExTRI2 (2 up, 0 down); PMID 28063140
- SAP25 (Sin3A associated protein 25): ExTRI2; PMID 16449650
- SLC26A3 (solute carrier family 26 member 3): ExTRI2; PMID 20123968
- SP100 (SP100 nuclear body protein): ExTRI2; PMID 21880768
- SP140 (SP140 nuclear body protein): ExTRI2; PMID 7545807
- STAT1 (signal transducer and activator of transcription 1): ExTRI2; PMID 25812002, 28432122
- STAT2 (signal transducer and activator of transcription 2): ExTRI2; PMID 28432122
- STAT5A (signal transducer and activator of transcription 5A): ExTRI2; PMID 25568664
- TGFB1 (transforming growth factor beta 1): ExTRI2 (2 up, 1 down); PMID 28143738, 28525371, 29524504, 15356634
- TNF (tumor necrosis factor): ExTRI2 (2 up, 0 down); PMID 27468695, 34633746
- TNFAIP2 (TNF alpha induced protein 2): ExTRI2; PMID 10766166
- TNFSF10 (TNF superfamily member 10): ExTRI2, TRRUST (4 up, 0 down); PMID 15459016, 19141642
- TOPBP1 (DNA topoisomerase II binding protein 1): ExTRI2 (6 up, 0 down); PMID 12773567
- TP53 (tumor protein p53): ExTRI2, TRRUST (30 up, 4 down); PMID 12837275, 34333527, 18246126, 12810724, 19487292, 21057547, 12759344, 22869143 and 29 more
- TP73 (tumor protein p73): ExTRI2 (2 up, 1 down); PMID 15184504, 15865926
- TSC2 (TSC complex subunit 2): ExTRI2; PMID 21387562
- WT1 (WT1 transcription factor): ExTRI2; PMID 31257540
- YAP1 (Yes1 associated transcriptional regulator): ExTRI2 (2 up, 0 down); PMID 37720048, 25971581, 23933816, 15893728

Repressed targets (50):
- AKT1 (AKT serine/threonine kinase 1): ExTRI2 (1 up, 1 down); PMID 23431171, 18391071
- ATG7 (autophagy related 7): ExTRI2; PMID 14976209
- ATXN7 (ataxin 7): ExTRI2; PMID 16818720
- BCL2 (BCL2 apoptosis regulator): ExTRI2 (1 up, 1 down); PMID 19631782, 24325094, 23532460, 9558392
- BIRC5 (baculoviral IAP repeat containing 5): ExTRI2 (0 up, 6 down); PMID 14597622
- BLM (BLM RecQ like helicase): ExTRI2; PMID 10637504
- BLNK (B cell linker): ExTRI2; PMID 26703467
- CCL5 (C-C motif chemokine ligand 5): ExTRI2; PMID 18089734
- CCND1 (cyclin D1): ExTRI2, TRRUST (1 up, 7 down); PMID 15529177, 25486572, 10763819, 12167712, 11500381, 12384561
- CD24 (CD24 molecule): ExTRI2; PMID 37518985
- CDKN2D (cyclin dependent kinase inhibitor 2D): ExTRI2 (0 up, 3 down); PMID 25275592
- CEBPB (CCAAT enhancer binding protein beta): ExTRI2; PMID 19690170
- CXCL10 (C-X-C motif chemokine ligand 10): ExTRI2 (1 up, 4 down); PMID 22022583, 27468695
- DAXX (death domain associated protein): ExTRI2; PMID 14557665
- DMRT2 (doublesex and mab-3 related transcription factor 2): ExTRI2; PMID 31934863
- EAF2 (ELL associated factor 2): TRRUST; PMID 18089734
- EGFR (epidermal growth factor receptor): ExTRI2, TRRUST (0 up, 3 down); PMID 12673202, 9819401
- EIF4E (eukaryotic translation initiation factor 4E): ExTRI2 (0 up, 2 down); PMID 18391071, 18616965, 12167712, 17245113
- ELF4 (E74 like ETS transcription factor 4): ExTRI2 (1 up, 1 down); PMID 16581786, 15286431
- FAS (Fas cell surface death receptor): ExTRI2; PMID 15580300, 12934066
- FOXM1 (forkhead box M1): ExTRI2; PMID 30927552
- HCK (HCK proto-oncogene, Src family tyrosine kinase): ExTRI2, TRRUST; PMID 21993313
- HIF1A (hypoxia inducible factor 1 subunit alpha): ExTRI2 (0 up, 2 down); PMID 16915281, 21840486
- IFNB1 (interferon beta 1): ExTRI2, TRRUST (1 up, 1 down); PMID 11042692, 38031162
- ITGB1 (integrin subunit beta 1): ExTRI2 (0 up, 3 down); PMID 22589541, 20100838
- KCNH2 (potassium voltage-gated channel subfamily H member 2): ExTRI2 (0 up, 3 down); PMID 28525371
- MAPK14 (mitogen-activated protein kinase 14): ExTRI2; PMID 15273249
- MIR766 (microRNA 766): ExTRI2; PMID 24356076
- MIRLET7C (microRNA let-7c): ExTRI2; PMID 19749800, 24637061
- MIRLET7D (microRNA let-7d): ExTRI2; PMID 24356076
- MTOR (mechanistic target of rapamycin kinase): ExTRI2 (1 up, 4 down); PMID 16915281, 21387562, 28332630
- MYC (MYC proto-oncogene, bHLH transcription factor): ExTRI2 (1 up, 2 down); PMID 31570853, 24325094, 37720048, 26529363, 23532460
- NEU1 (neuraminidase 1): ExTRI2 (0 up, 2 down); PMID 7759992
- NFE2L2 (NFE2 like bZIP transcription factor 2): ExTRI2 (1 up, 2 down); PMID 24943846, 28777872
- NR4A1 (nuclear receptor subfamily 4 group A member 1): ExTRI2, TRRUST (0 up, 2 down); PMID 12032831
- PAX3 (paired box 3): ExTRI2 (1 up, 1 down); PMID 11244500
- PCYT1A (phosphate cytidylyltransferase 1A, choline): ExTRI2; PMID 32461215
- PLSCR1 (phospholipid scramblase 1): ExTRI2; PMID 26775483
- POU5F1 (POU class 5 homeobox 1): ExTRI2 (3 up, 3 down); PMID 21360626, 27517564, 18682553, 17187077, 16950240
- RARA (retinoic acid receptor alpha): ExTRI2 (1 up, 3 down); PMID 16239915, 11454693, 7675545, 17175384, 18413804
- RBCK1 (RANBP2-type and C3HC4-type zinc finger containing 1): ExTRI2; PMID 15833741
- SERPINE1 (serpin family E member 1): ExTRI2; PMID 24762191
- SERPINH1 (serpin family H member 1): ExTRI2; PMID 20624493
- SMYD1 (SET and MYND domain containing 1): ExTRI2; PMID 33241844
- STAT3 (signal transducer and activator of transcription 3): ExTRI2 (3 up, 7 down); PMID 32392911, 32395071, 25892518, 12506013, 18474224, 28432122
- TBX2 (T-box transcription factor 2): ExTRI2; PMID 22002537
- TNFAIP3 (TNF alpha induced protein 3): ExTRI2, TRRUST (0 up, 3 down); PMID 12080044
- UBA7 (ubiquitin like modifier activating enzyme 7): TRRUST; PMID 11891284
- USP11 (ubiquitin specific peptidase 11): ExTRI2; PMID 24487962
- VEGFA (vascular endothelial growth factor A): ExTRI2; PMID 37518985

Targets with no sign in the literature, given a positive sign by the database's default rules (35):
- ALOX15 (arachidonate 15-lipoxygenase): ExTRI2; PMID 35721535
- ASB2 (ankyrin repeat and SOCS box containing 2): ExTRI2; PMID 15590664
- CCNT1 (cyclin T1): TRRUST; PMID 12727882
- CDKN2A (cyclin dependent kinase inhibitor 2A): ExTRI2; PMID 22689861
- CRTC1 (CREB regulated transcription coactivator 1): ExTRI2; PMID 21387562
- CXCL8 (C-X-C motif chemokine ligand 8): ExTRI2; PMID 37108469
- EHMT2 (euchromatic histone lysine methyltransferase 2): ExTRI2; PMID 15590664
- ELANE (elastase, neutrophil expressed): ExTRI2; PMID 33560392
- ELAVL2 (ELAV like RNA binding protein 2): ExTRI2; PMID 34868230
- EZH2 (enhancer of zeste 2 polycomb repressive complex 2 subunit): ExTRI2; PMID 34208139
- FOS (Fos proto-oncogene, AP-1 transcription factor subunit): ExTRI2; PMID 12622724
- FOXO3 (forkhead box O3): ExTRI2; PMID 30927552
- HBB (hemoglobin subunit beta): ExTRI2; PMID 16287851
- HLA-C (major histocompatibility complex, class I, C): ExTRI2; PMID 23007646, 11707522
- INSR (insulin receptor): ExTRI2; PMID 29114882
- IRF8 (interferon regulatory factor 8): ExTRI2; PMID 28492552
- ITPR3 (inositol 1,4,5-trisphosphate receptor type 3): ExTRI2; PMID 21030605
- JAG1 (jagged canonical Notch ligand 1): ExTRI2; PMID 37720048
- KLF4 (KLF transcription factor 4): ExTRI2; PMID 37720048
- LTBP1 (latent transforming growth factor beta binding protein 1): ExTRI2; PMID 37969188
- MDM2 (MDM2 proto-oncogene): ExTRI2; PMID 15195100, 19273081
- MLLT11 (MLLT11 transcription factor 7 cofactor): ExTRI2; PMID 37969188
- MXD4 (MAX dimerization protein 4): ExTRI2; PMID 22071512
- NLRP3 (NLR family pyrin domain containing 3): ExTRI2; PMID 23430110
- PAX6 (paired box 6): ExTRI2; PMID 37969188
- PIM1 (Pim-1 proto-oncogene, serine/threonine kinase): ExTRI2; PMID 31570853
- PRAM1 (PML-RARA regulated adaptor molecule 1): ExTRI2; PMID 15637062
- PYCARD (PYD and CARD domain containing): ExTRI2; PMID 23430110
- RARB (retinoic acid receptor beta): ExTRI2; PMID 14528273
- SLIT2 (slit guidance ligand 2): ExTRI2; PMID 33120864
- SNAI1 (snail family transcriptional repressor 1): ExTRI2; PMID 37720048
- SOX9 (SRY-box transcription factor 9): ExTRI2; PMID 27553708
- TBX3 (T-box transcription factor 3): ExTRI2; PMID 28392218
- TP53BP1 (tumor protein p53 binding protein 1): ExTRI2; PMID 27526954
- TP63 (tumor protein p63): ExTRI2; PMID 16007146
